RHEA:52696: a 1,2-diacyl-3-O-(alpha-D-glucopyranosyl)-sn-glycerol + UDP-alpha-D-galactose = a 1,2-diacyl-3-O-[alpha-D-galactopyranosyl-(1->2)-alpha-D-glucopyranosyl]-sn-glycerol + UDP + H(+)

Left side:
- a 1,2-diacyl-3-O-(alpha-D-glucopyranosyl)-sn-glycerol [1,2-diacyl-3-O-(α-D-glucosyl)-sn-glycerol]: CHEBI:17670; formula C11H16O10R2, charge 0; SMILES *C(=O)OC[C@H](CO[C@H]1O[C@H](CO)[C@@H](O)[C@H](O)[C@H]1O)OC(*)=O
- UDP-alpha-D-galactose [UDP-α-D-galactose(2−)]: CHEBI:66914; formula C15H22N2O17P2, charge -2; SMILES O=c1ccn([C@@H]2O[C@H](COP(=O)([O-])OP(=O)([O-])O[C@H]3O[C@H](CO)[C@H](O)[C@H](O)[C@H]3O)[C@@H](O)[C@H]2O)c(=O)[nH]1
Right side:
- a 1,2-diacyl-3-O-[alpha-D-galactopyranosyl-(1->2)-alpha-D-glucopyranosyl]-sn-glycerol [α-D-galactopyranosyl-(1→2)-α-D-glucopyranosyl-(1→3)-1,2-diacyl-sn-glycerol]: CHEBI:136769; formula C17H26O15R2, charge 0; SMILES *C(=O)OC[C@H](CO[C@H]1O[C@H](CO)[C@@H](O)[C@H](O)[C@H]1O[C@H]1O[C@H](CO)[C@H](O)[C@H](O)[C@H]1O)OC(*)=O
- UDP [UDP(3−)]: CHEBI:58223; formula C9H11N2O12P2, charge -3; SMILES O=c1ccn([C@@H]2O[C@H](COP(=O)([O-])OP(=O)([O-])[O-])[C@@H](O)[C@H]2O)c(=O)[nH]1
- H(+) [hydron]: CHEBI:15378; formula H, charge 1; SMILES [H+]
Reaction SMILES (left to right): *C(=O)OC[C@H](CO[C@H]1O[C@H](CO)[C@@H](O)[C@H](O)[C@H]1O)OC(*)=O.O=C1C=CN([C@@H]2O[C@H](COP(=O)([O-])OP(=O)([O-])O[C@H]3O[C@H](CO)[C@H](O)[C@H](O)[C@H]3O)[C@@H](O)[C@H]2O)C(=O)N1>>*C(=O)OC[C@H](CO[C@H]1O[C@H](CO)[C@@H](O)[C@H](O)[C@H]1O[C@H]1O[C@H](CO)[C@H](O)[C@H](O)[C@H]1O)OC(*)=O.O=C1C=CN([C@@H]2O[C@H](COP(=O)([O-])OP(=O)([O-])[O-])[C@@H](O)[C@H]2O)C(=O)N1.[H+]
Status: approved, chemically balanced.
Cross-references: MetaCyc RXN-18054; KEGG R10865

Enzymes curated in Swiss-Prot (1 proteins, 1 organisms):
- Streptococcus pneumoniae (strain ATCC BAA-255 / R6): cpoA, Alpha-galactosylglucosyldiacylglycerol synthase (Q8DPV9; experimental; PMID:12464611)

Literature: PMID:12464611
